Mapk14 (MGI:MGI:1346865)
GO-CAM causal activity model. Organism: Mus musculus.

Annotated activities:
- Mapk14 has MAP kinase activity [PMID 19289495]
- Mapk14 has kinase activity [PMID 12808090]
- Mapk14 acts causally upstream of or within positive regulation of protein import into nucleus [PMID 16954198]
- Mapk14 acts causally upstream of or within lipopolysaccharide-mediated signaling pathway (occurs in macrophage) [PMID 12872135]
- Mapk14 acts causally upstream of or within positive regulation of cardiac muscle cell proliferation [PMID 21768366]
- Mapk14 acts causally upstream of or within response to lipopolysaccharide (occurs in macrophage) [PMID 12872135]
- Mapk14 acts causally upstream of or within positive regulation of brown fat cell differentiation [PMID 23977283]
- Mapk14 acts causally upstream of or within positive regulation of erythrocyte differentiation (occurs in liver) [PMID 10943842]
- Mapk14 acts causally upstream of or within fatty acid oxidation [PMID 12802337]
- Mapk14 acts causally upstream of or within angiogenesis [PMID 10973481]
- Mapk14 acts causally upstream of or within placenta development [PMID 21768366]
- Mapk14 acts causally upstream of or within cellular response to lipopolysaccharide [PMID 23776175]
- Mapk14 acts causally upstream of or within regulation of DNA-templated transcription [PMID 20212154]
- Mapk14 acts causally upstream of or within myoblast differentiation involved in skeletal muscle regeneration (occurs in myoblast) [PMID 20610565]
- Mapk14 acts causally upstream of or within response to muramyl dipeptide (occurs in macrophage) [PMID 15692051]
- Mapk14 acts causally upstream of or within protein phosphorylation [PMID 15767678]
- Mapk14 acts causally upstream of or within regulation of ossification [PMID 20053668]
- Mapk14 acts causally upstream of or within cell surface receptor protein serine/threonine kinase signaling pathway [PMID 18363966]
- Mapk14 acts causally upstream of or within response to muscle stretch (occurs in extensor digitorum longus) [PMID 19403598]
- Mapk14 acts causally upstream of or within DNA damage checkpoint signaling [PMID 12937170]
- Mapk14 acts causally upstream of or within chondrocyte differentiation (occurs in forelimb; results in acquisition of features of mesenchymal stem cell) [PMID 17644814]
- Mapk14 acts causally upstream of or within protein phosphorylation (occurs in T cell) [PMID 15937334]
- Mapk14 acts causally upstream of or within DNA damage response [PMID 20212154]
- Mapk14 acts causally upstream of or within skeletal muscle tissue development (results in development of trunk somite) [PMID 15890335]
- Mapk14 acts causally upstream of or within positive regulation of transcription by RNA polymerase II [PMID 10943842]
- Mapk14 acts causally upstream of or within positive regulation of D-glucose import across plasma membrane [PMID 19403598]
- Mapk14 acts causally upstream of or within positive regulation of gene expression [PMID 22897442]
- Mapk14 acts causally upstream of or within striated muscle cell differentiation [PMID 20160094]
- Mapk14 acts causally upstream of or within cellular response to tumor necrosis factor [PMID 24349514]
- Mapk14 acts causally upstream of or within peptidyl-serine phosphorylation [PMID 18347059]
- Mapk14 acts causally upstream of or within cell morphogenesis [PMID 17686994]
- Mapk14 acts causally upstream of or within glucose metabolic process [PMID 12802337]
- Mapk14 has protein binding; input Cdh2 [PMID 20160094]
- Mapk14 has protein binding; input Cdon [PMID 20160094]
- Mapk14 has protein kinase activity; occurs in fibroblast [PMID 10943842]
- Mapk14 has protein serine/threonine kinase activity; input Nfatc4 [PMID 18347059]
Other statements:
- Mapk14 (located in cytosol (part of heart)) [PMID 11884367]
- Mapk14 (located in mitochondrion (part of heart)) [PMID 11884367]
- Mapk14 (located in spindle pole) [PMID 15509711]